A KEGG ortholog group

Name of this ortholog: Straboviridae homing endonuclease
KEGG ortholog K27671
